Nicotinate metabolism
Signed pathway graph from Reactome. Organism: Homo sapiens.
Genes (7): AFMID, KMO, NADSYN1, NMNAT1, NMNAT2, NMNAT3, QPRT

- ATP activates or gives rise to (+) TPN; ADP; DPN; AMP; L-Glutamate; Deamido-NAD+; PPi
- O2 activates or gives rise to (+) 2-Amino-3-carboxymuconate semialdehyde; 3-Hydroxy-L-kynurenine; H2O; TPN; Formylkynurenine
- L-Glutamine activates or gives rise to (+) PPi; DPN; AMP; L-Glutamate
- H+ activates or gives rise to (+) 3-Hydroxy-L-kynurenine; H2O; TPN
- PRPP activates or gives rise to (+) Nicotinate ribonucleotide; PPi; CO2
- TPNH activates or gives rise to (+) 3-Hydroxy-L-kynurenine; H2O; TPN
- 3-hydroxyanthranilate oxygenase holoenzyme activates or gives rise to (+) 2-Amino-3-carboxymuconate semialdehyde
- AFMID activates or gives rise to (+) L-Kynurenine
- KMO activates or gives rise to (+) TPN
- L-Tryptophan activates or gives rise to (+) Formylkynurenine
- NAD+ kinase homotetramer (Zn2+) activates or gives rise to (+) ADP
- NADSYN1 homohexamer activates or gives rise to (+) L-Glutamate
- NMNAT1 hexamer activates or gives rise to (+) PPi
- NMNAT2 (Mg2+) activates or gives rise to (+) Deamido-NAD+
- NMNAT3 tetramer activates or gives rise to (+) PPi
- QPRT activates or gives rise to (+) CO2
- indoleamine 2,3-dioxygenase:heme activates or gives rise to (+) Formylkynurenine
- kynureninase holoenzyme dimer activates or gives rise to (+) L-Alanine
- tryptophan 2,3-dioxygenase tetramer activates or gives rise to (+) Formylkynurenine
- Formylkynurenine activates or gives rise to (+) Formate; L-Kynurenine
- Deamido-NAD+ activates or gives rise to (+) PPi; DPN; AMP; L-Glutamate
- L-Kynurenine activates or gives rise to (+) 3-Hydroxy-L-kynurenine; H2O; TPN
- 3-Hydroxy-L-kynurenine activates or gives rise to (+) 3-Hydroxyanthranilate; L-Alanine
- H2O activates or gives rise to (+) 3-Hydroxyanthranilate; L-Alanine; PPi; DPN; AMP; L-Glutamate; Formate; L-Kynurenine
- DPN activates or gives rise to (+) TPN; ADP
- 3-Hydroxyanthranilate activates or gives rise to (+) 2-Amino-3-carboxymuconate semialdehyde
- 2-Amino-3-carboxymuconate semialdehyde activates or gives rise to (+) H2O; Quinolinate
- Quinolinate activates or gives rise to (+) Nicotinate ribonucleotide; PPi; CO2
- Nicotinate ribonucleotide activates or gives rise to (+) Deamido-NAD+; PPi